Reaction: Progesterone + CYP21A2 <-> Enzyme-ligand complex (SABIO-RK)

Homo sapiens: steroid 21-monooxygenase (EC 1.14.14.16), CYP21A2 (P08686). Source: Human Cytochrome P450 21A2, the Major Steroid 21-Hydroxylase: STRUCTURE OF THE ENZYME·PROGESTERONE SUBSTRATE COMPLEX AND RATE-LIMITING C-H BOND CLEAVAGE (PMID 25855791).
  CYP21A2 + Progesterone => Enzyme-ligand complex
  Progesterone + CYP21A2 => Enzyme-ligand complex